Organism: Homo sapiens
Assembly: Heterotetramer

Components:
VPS36 (Vacuolar protein-sorting-associated protein 36, UniProt Q86VN1), 1 copy
SNF8 (Vacuolar-sorting protein SNF8, UniProt Q96H20), 1 copy
VPS25 (Vacuolar protein-sorting-associated protein 25, UniProt Q9BRG1), 2 copies

Reactome: R-HSA-917707
PDB structures: 3cuq, 2zme
hu.MAP: huMAP3_03029.1
Evidence: physical interaction evidence used in manual assertion (ECO:0000353); wwpdb:3cuq
References: PMID 24034610, PMID 25150593, PMID 26775243, PMID 24456136, PMID 18539118

Complex: ESCRT-II complex
Complex Portal accession: CPX-2506
Also called: Endosomal sorting complex required for transport II

The ESCRT machinery, consisting of ESCRT-0, -I, -II (this complex), -III (CPX-329) and -IV (VPS4A/B complex, CPX-338) has been implicated in membrane scission steps, transforming a single, continuous bilayer into two distinct bilayers, either from within the neck of a vesicle budding away from the cytoplasm or from within a membrane tubule, while segregating cargo throughout the process. Membrane fission processes include: a) the sorting of multivesicular bodies (MVB) in the endocytic pathway; cargoes destined for inclusion into the MVB pathway are covalently modified with ubiquitin, recognized by ubiquitin-binding domains in the early ESCRTs (ESCRT-0, -I, and -II) and sequestered into endosomal microdomains that bud into the endosome as intralumenal vesicles aided by ESCRT-III, b) downregulation of cell-surface receptors, c) repair of plasma membrane wounds, d) abscission of the cellular bridge during cytokineses, d) nuclear envelope sealing by annular fusion and e) budding of virions (especially HIV-1) from the plasma membrane. The ESCRT machinery seems to play an indirect role in the proper functioning of cellular polarity and migration, the miRNA machinery and gene expression regulation. ESCRT-0 binds to and clusters ubiquitinated cargo for delivery into MVBs, and recruits clathrin, ubiquitin ligases, and deubiquitinating enzymes. ESCRT-0 recruits ESCRT-I which engages ESCRT-II to nucleate ESCRT-III polymerization. VPS4A/B complex, also known as ESCRT-IV, disassembles ESCRT-III to recycle its subunits. The ESCRT-III complex facilitates changes in membrane architecture by oligomerizing to form spiral, filament-like tubules, accumulation of which is associated with membrane constriction and fission. Disassembly of ESCRT-III by VPS4A/B may be a required step for fission.

Properties: The core of ESCRT-II is a flat Y-shaped heterotetramer with one copy each of SNF8 and VPS36 forming the base of the Y and two copies of VPS25 forming the arms. VPS36 interacts with phosphatidylinositol 3-phosphate, ubiquitin and the VPS28 subunit (Q9UK41) from ESCRT-I. VPS25 interacts with the CHMP6 subunit (Q96FZ7) of ESCRT-III (CPX-329).

Gene Ontology: ESCRT II complex (GO:0000814); multivesicular body assembly (GO:0036258); protein transport to vacuole involved in ubiquitin-dependent protein catabolic process via the multivesicular body sorting pathway (GO:0043328); membrane fission (GO:0090148)